Ortholog: DNA topoisomerase 2-associated protein PAT1
KEGG ortholog K12617
Symbol: PATL1, PAT1

[Pathways]
- RNA degradation (map03018)

[Functional classification]
- KEGG Orthology (KO) > Brite Hierarchies > Protein families: genetic information processing > Messenger RNA biogenesis
- Messenger RNA biogenesis > Eukaryotic type > mRNA surveillance and transport factors > mRNA cycle factors > P-body specific factors
- Messenger RNA biogenesis > Eukaryotic type > mRNA degradation factors > 5'-3' decay > Decapping complex

[Genes in model organisms]
- Homo sapiens (human): PATL1
- Mus musculus (house mouse): Patl1
- Drosophila melanogaster (fruit fly): Patr-1
- Caenorhabditis elegans (nematode): patr-1
- Saccharomyces cerevisiae (budding yeast): PAT1
- Arabidopsis thaliana (thale cress): AT1G79090, AT3G22270, AT4G14990
- Rattus norvegicus (rat): Patl1
- Danio rerio (zebrafish): patl1
- Schizosaccharomyces pombe (fission yeast): pdc2
- Oryza sativa japonica (Japanese rice): 4325594, 4329076, 4329480, 9270665

[References]
- Scheller N et al. Identification of PatL1, a human homolog to yeast P body component Pat1. Biochim Biophys Acta 1773:1786-92 (2007) doi:10.1016/j.bbamcr.2007.08.009
- Hatfield L et al. Mutations in trans-acting factors affecting mRNA decapping in Saccharomyces cerevisiae. Mol Cell Biol 16:5830-8 (1996) PMID:8816497
